RHEA:41560: (3S)-3-amino-3-(3-chloro-4-hydroxyphenyl)propanoyl-[peptidyl-carrier protein SgcC2] monooxygenase

Enzyme classification: EC 1.14.14.15, (3S)-3-amino-3-(3-chloro-4-hydroxyphenyl)propanoyl-[peptidyl-carrier protein SgcC2] monooxygenase
Equation: (3S)-3-amino-3-(3-chloro-4-hydroxyphenyl)propanoyl-[SgcC2 peptidyl-carrier protein] + FADH2 + O2 = (3S)-3-amino-3-(3-chloro-4,5-dihydroxyphenyl)propanoyl-[SgcC2 peptidyl-carrier protein] + FAD + H2O + H(+)
Participants:
- (3S)-3-amino-3-(3-chloro-4-hydroxyphenyl)propanoyl-[SgcC2 peptidyl-carrier protein]: GENERIC:9806; reactive part (3S)-3-amino-3-(3-chloro-4-hydroxyphenyl)propanoyl residue (CHEBI:78297)
- FADH2 [FADH2(2−)]: CHEBI:58307; formula C27H33N9O15P2, charge -2; SMILES Cc1cc2c(cc1C)N(C[C@H](O)[C@H](O)[C@H](O)COP(=O)([O-])OP(=O)([O-])OC[C@H]1O[C@@H](n3cnc4c(N)ncnc43)[C@H](O)[C@@H]1O)c1[nH]c(=O)[nH]c(=O)c1N2
- O2 [dioxygen]: CHEBI:15379; formula O2, charge 0; SMILES O=O
- (3S)-3-amino-3-(3-chloro-4,5-dihydroxyphenyl)propanoyl-[SgcC2 peptidyl-carrier protein]: GENERIC:9805; reactive part (3S)-3-amino-3-(3-chloro-4,5-dihydroxyphenyl)propanoyl residue (CHEBI:78296)
- FAD [FAD(3−)]: CHEBI:57692; formula C27H30N9O15P2, charge -3; SMILES Cc1cc2nc3c(=O)[n-]c(=O)nc-3n(C[C@H](O)[C@H](O)[C@H](O)COP(=O)([O-])OP(=O)([O-])OC[C@H]3O[C@@H](n4cnc5c(N)ncnc54)[C@H](O)[C@@H]3O)c2cc1C
- H2O [water]: CHEBI:15377; formula H2O, charge 0; SMILES O
- H(+) [hydron]: CHEBI:15378; formula H, charge 1; SMILES [H+]
Reaction SMILES (left to right): *C(=O)C[C@H]([NH3+])C1=CC(Cl)=C(O)C=C1.CC1=CC2=C(C=C1C)N(C[C@H](O)[C@H](O)[C@H](O)COP(=O)([O-])OP(=O)([O-])OC[C@H]1O[C@@H](N3C=NC4=C3N=CN=C4N)[C@H](O)[C@@H]1O)C1=C(N2)C(=O)NC(=O)N1.O=O>>*C(=O)C[C@H]([NH3+])C1=CC(Cl)=C(O)C(O)=C1.CC1=CC2=C(C=C1C)N(C[C@H](O)[C@H](O)[C@H](O)COP(=O)([O-])OP(=O)([O-])OC[C@H]1O[C@@H](N3C=NC4=C3N=CN=C4N)[C@H](O)[C@@H]1O)C1=NC(=O)[N-]C(=O)C1=N2.[H]O[H].[H+]
Status: approved, chemically balanced.
Cross-references: MetaCyc RXN-15398

Enzymes curated in Swiss-Prot (1 proteins, 1 organisms):
- Streptomyces globisporus: sgcC, (3S)-3-amino-3-(3-chloro-4-hydroxyphenyl)propanoyl-[peptidyl-carrier protein SgcC2] monooxygenase (Q8GMG6; physiological direction left-to-right; experimental; PMID:18426211)

Literature: PMID:18426211
